Biotin biosynthesis in Pelodictyon phaeoclathratiforme (strain DSM 5477 / BU-1)

Class: Cofactor biosynthesis

Sub-pathway: biotin from 7,8-diaminononanoate
Step 2 of 2: Biotin synthase, gene bioB (Ppha_2839), UniProt B4SGZ7, EC 2.8.1.6
  (4R,5S)-dethiobiotin + (sulfur carrier)-SH + 2 reduced [2Fe-2S]-[ferredoxin] + 2 S-adenosyl-L-methionine = (sulfur carrier)-H + biotin + 2 5'-deoxyadenosine + 2 L-methionine + 2 oxidized [2Fe-2S]-[ferredoxin] [RHEA:22060]
  Cofactors: [4Fe-4S] cluster, [2Fe-2S] cluster
  Function: Catalyzes the conversion of dethiobiotin (DTB) to biotin by the insertion of a sulfur atom into dethiobiotin via a radical-based mechanism.
  Evidence for the pathway: by sequence model
